gamma-L-glutamyl-[(S)-allyl]-L-cysteine (cpd34671) in ModelSEED biochemistry

formula C11H17N2O5S, charge -1, mass 289.326; SMILES C=CCSC[C@H](NC(=O)CC[C@H]([NH3+])C(=O)[O-])C(=O)[O-]; InChIKey FUTHBNRZCFKVQZ-YUMQZZPRSA-M

MetaCyc CPD-17443

Formed in:
- H2O + 2-(glutathion-S-yl)-propene <=> Glycine + gamma-L-glutamyl-[(S)-allyl]-L-cysteine (rxn44962)
Consumed in:
- H2O + gamma-L-glutamyl-[(S)-allyl]-L-cysteine <=> L-Glutamate + S-Allyl-L-cysteine (rxn44425)